URIDYLYL-PROTEIN-PII (cpd28298) in ModelSEED biochemistry

Synonyms: a uridylylated PII protein

MetaCyc URIDYLYL-PROTEIN-PII

Formed in:
- UTP + Gln-B <=> PPi + URIDYLYL-PROTEIN-PII (rxn27431, EC 2.7.7.59)
Consumed in:
- H2O + URIDYLYL-PROTEIN-PII <=> UMP + Gln-B (rxn47127)